EC 4.1.1.22: histidine decarboxylase (BRENDA) (part 5 of 5)
Reaction: L-histidine = histamine + CO2

Protein in Oryctolagus cuniculus: studied in [Chudomelka 1990]
Substrates and products in Oryctolagus cuniculus: L-His -> Histamine + CO2 [Chudomelka 1990]
Cofactors in Oryctolagus cuniculus: pyridoxal 5'-phosphate (required) [Chudomelka 1990]
Inhibitors (-) in Oryctolagus cuniculus: alpha-Fluoromethylhistidine [Chudomelka 1990]; CoCl2 [Chudomelka 1990]; NiCl2 [Chudomelka 1990]
KM in Oryctolagus cuniculus: 0.12 mM for L-His [Chudomelka 1990]
Source tissue in Oryctolagus cuniculus: brain [Chudomelka 1990]
pH optimum in Oryctolagus cuniculus: 7.2-8 [Chudomelka 1990]
pH range in Oryctolagus cuniculus: 7-9 (pH 7.0: about 85% of maximal activity, pH 9.0: about 70% of maximal activity) [Chudomelka 1990]
Temperature optimum in Oryctolagus cuniculus: 45 °C [Chudomelka 1990]
Thermal stability in Oryctolagus cuniculus: 55 °C (denaturation of enzyme activity) [Chudomelka 1990]
Purification in Oryctolagus cuniculus: partial [Chudomelka 1990]

Protein in Gallus gallus: A0A068Q816 [Bessho 2014]
Natural substrates and products in Gallus gallus: L-histidine -> histamine + CO2 [Bessho 2014]
Function in Gallus gallus: physiological function (neuronal histamine exerts anorexigenic effects in chicks) [Bessho 2014]
Source tissue in Gallus gallus: brain (in the tuberomammillary nucleus of the posterior hypothalamus) [Bessho 2014]; hypothalamus (highly expressed in the hypothalamic infundibulum, the cells containing HDC mRNA are localized in the medial mammillary nucleus of the hypothalamic infundibulum) [Bessho 2014]; neuron (histaminergic) [Bessho 2014]
pH optimum in Gallus gallus: 7.4 (assay at) [Bessho 2014]
Temperature optimum in Gallus gallus: 37 °C (assay at) [Bessho 2014]
Cloning in Gallus gallus: gene hdc, cDNA is cloned from chicken hypothalamic mRNA, sequence comparisons, quantitative real-time PCR enzyme expression analysis, DNA and amino acid sequence determination and anlysis, recombinant expression, the expressed protein shows high enzymatic activity [Bessho 2014]
Names used in Gallus gallus: HDC [Bessho 2014]

Protein in Staphylococcus capitis: hdcA (A9IZZ1) [de las Rivas 2008]
Substrates and products in Staphylococcus capitis: L-histidine -> histamine + CO2 [de las Rivas 2008]
Cofactors in Staphylococcus capitis: pyridoxal 5'-phosphate [de las Rivas 2008]
Variants in Staphylococcus capitis: G58N (the amino acid change can be responsible for the slow autoactivation and the appearance of HDC in the pi chain form) [de las Rivas 2008]
Molecular weight in Staphylococcus capitis: 34200 Da (pi chain of HDC) [de las Rivas 2008]
Cloning in Staphylococcus capitis: expressed in Escherichia coli JM109 (DE3) cells [de las Rivas 2008]
Purification in Staphylococcus capitis: His-Trap-FF crude chelating affinity chromatography [de las Rivas 2008]
Names used in Staphylococcus capitis: HDC [de las Rivas 2008]

Protein in Aplysia californica: Q86BW8 [Okigami 2006]
Natural substrates and products in Aplysia californica: L-histidine -> histamine + CO2 [Okigami 2006]
Substrates and products in Aplysia californica: L-histidine -> histamine + CO2 (structure-function relationship, molecular modeling, overview) [Okigami 2006]
Cofactors in Aplysia californica: pyridoxal 5'-phosphate (dependent on, binding structure involving a Schiff base, overview) [Okigami 2006]
Subunits in Aplysia californica: structure-function relationship, molecular modeling, overview [Okigami 2006]
Cloning in Aplysia californica: DNA and amino acid sequence analysis and comparison, intron-exon relationships, phylogenetic analysis, overview [Okigami 2006]
Names used in Aplysia californica: HDC [Okigami 2006]

Protein in Arabidopsis thaliana: SDC (Q9MA74) [Okigami 2006]
Natural substrates and products in Arabidopsis thaliana: L-histidine -> histamine + CO2 [Okigami 2006]
Substrates and products in Arabidopsis thaliana: L-histidine -> histamine + CO2 (structure-function relationship, molecular modeling, overview) [Okigami 2006]
Cofactors in Arabidopsis thaliana: pyridoxal 5'-phosphate (dependent on, binding structure involving a Schiff base, overview) [Okigami 2006]
Subunits in Arabidopsis thaliana: structure-function relationship, molecular modeling, overview [Okigami 2006]
Cloning in Arabidopsis thaliana: DNA and amino acid sequence analysis and comparison, intron-exon relationships, phylogenetic analysis, overview [Okigami 2006]
Names used in Arabidopsis thaliana: HDC [Okigami 2006]

Protein in Clostridium tetani: CTC_01478 (Q894Q7) [Okigami 2006]
Natural substrates and products in Clostridium tetani: L-histidine -> histamine + CO2 [Okigami 2006]
Substrates and products in Clostridium tetani: L-histidine -> histamine + CO2 (structure-function relationship, molecular modeling, overview) [Okigami 2006]
Cofactors in Clostridium tetani: pyridoxal 5'-phosphate (dependent on, binding structure involving a Schiff base, overview) [Okigami 2006]
Subunits in Clostridium tetani: structure-function relationship, molecular modeling, overview [Okigami 2006]
Cloning in Clostridium tetani: DNA and amino acid sequence analysis and comparison, intron-exon relationships, phylogenetic analysis, overview [Okigami 2006]
Names used in Clostridium tetani: HDC [Okigami 2006]

Protein in Drosophila melanogaster: Hdc (Q05733) [Okigami 2006]
Natural substrates and products in Drosophila melanogaster: L-histidine -> histamine + CO2 [Okigami 2006]
Substrates and products in Drosophila melanogaster: L-histidine -> histamine + CO2 (structure-function relationship, molecular modeling, overview) [Okigami 2006]
Cofactors in Drosophila melanogaster: pyridoxal 5'-phosphate (dependent on, binding structure involving a Schiff base, overview) [Okigami 2006]
Subunits in Drosophila melanogaster: structure-function relationship, molecular modeling, overview [Okigami 2006]
Cloning in Drosophila melanogaster: DNA and amino acid sequence analysis and comparison, intron-exon relationships, phylogenetic analysis, overview [Okigami 2006]
Names used in Drosophila melanogaster: HDC [Okigami 2006]

Protein in Gloeobacter violaceus: gll2219 (Q7NIG4) [Okigami 2006]
Natural substrates and products in Gloeobacter violaceus: L-histidine -> histamine + CO2 [Okigami 2006]
Substrates and products in Gloeobacter violaceus: L-histidine -> histamine + CO2 (structure-function relationship, molecular modeling, overview) [Okigami 2006]
Cofactors in Gloeobacter violaceus: pyridoxal 5'-phosphate (dependent on, binding structure involving a Schiff base, overview) [Okigami 2006]
Subunits in Gloeobacter violaceus: structure-function relationship, molecular modeling, overview [Okigami 2006]
Cloning in Gloeobacter violaceus: DNA and amino acid sequence analysis and comparison, intron-exon relationships, phylogenetic analysis, overview [Okigami 2006]
Names used in Gloeobacter violaceus: HDC [Okigami 2006]

Protein in Mesorhizobium loti: hdc (Q98A07) (i.e. Mesorhizobium loti) [Okigami 2006]
Natural substrates and products in Mesorhizobium loti: L-histidine -> histamine + CO2 [Okigami 2006]
Substrates and products in Mesorhizobium loti: L-histidine -> histamine + CO2 (structure-function relationship, molecular modeling, overview) [Okigami 2006]
Cofactors in Mesorhizobium loti: pyridoxal 5'-phosphate (dependent on, binding structure involving a Schiff base, overview) [Okigami 2006]
Subunits in Mesorhizobium loti: structure-function relationship, molecular modeling, overview [Okigami 2006]
Cloning in Mesorhizobium loti: DNA and amino acid sequence analysis and comparison, intron-exon relationships, phylogenetic analysis, overview [Okigami 2006]
Names used in Mesorhizobium loti: HDC [Okigami 2006]

Protein in Oryza sativa: Os10g0105700 (Q8RV06) (ssp. japonica) [Okigami 2006]
Natural substrates and products in Oryza sativa: L-histidine -> histamine + CO2 [Okigami 2006]
Substrates and products in Oryza sativa: L-histidine -> histamine + CO2 (structure-function relationship, molecular modeling, overview) [Okigami 2006]
Cofactors in Oryza sativa: pyridoxal 5'-phosphate (dependent on, binding structure involving a Schiff base, overview) [Okigami 2006]
Subunits in Oryza sativa: structure-function relationship, molecular modeling, overview [Okigami 2006]
Cloning in Oryza sativa: DNA and amino acid sequence analysis and comparison, intron-exon relationships, phylogenetic analysis, overview [Okigami 2006]
Names used in Oryza sativa: HDC [Okigami 2006]

Protein in Pseudomonas fluorescens: hdc (P95477) [Okigami 2006]
Natural substrates and products in Pseudomonas fluorescens: L-histidine -> histamine + CO2 [Okigami 2006]
Substrates and products in Pseudomonas fluorescens: L-histidine -> histamine + CO2 (structure-function relationship, molecular modeling, overview) [Okigami 2006]
Cofactors in Pseudomonas fluorescens: pyridoxal 5'-phosphate (dependent on, binding structure involving a Schiff base, overview) [Okigami 2006]
Subunits in Pseudomonas fluorescens: structure-function relationship, molecular modeling, overview [Okigami 2006]
Cloning in Pseudomonas fluorescens: DNA and amino acid sequence analysis and comparison, intron-exon relationships, phylogenetic analysis, overview [Okigami 2006]
Names used in Pseudomonas fluorescens: HDC [Okigami 2006]

Protein in Solanum lycopersicum: HDC (P54772) [Okigami 2006]
Natural substrates and products in Solanum lycopersicum: L-histidine -> histamine + CO2 [Okigami 2006]
Substrates and products in Solanum lycopersicum: L-histidine -> histamine + CO2 (structure-function relationship, molecular modeling, overview) [Okigami 2006]
Cofactors in Solanum lycopersicum: pyridoxal 5'-phosphate (dependent on, binding structure involving a Schiff base, overview) [Okigami 2006]
Subunits in Solanum lycopersicum: structure-function relationship, molecular modeling, overview [Okigami 2006]
Cloning in Solanum lycopersicum: DNA and amino acid sequence analysis and comparison, intron-exon relationships, phylogenetic analysis, overview [Okigami 2006]
Names used in Solanum lycopersicum: HDC [Okigami 2006]

Protein in Vibrio anguillarum: hdc (Q56581), Q79JY8 (hdc (Q56581): i.e. Listonella anguillarum; Q79JY8: gene JM31; i.e. Listonella anguillarum, gene JM31) [Okigami 2006]
Natural substrates and products in Vibrio anguillarum: L-histidine -> histamine + CO2 [Okigami 2006]
Substrates and products in Vibrio anguillarum: L-histidine -> histamine + CO2 (structure-function relationship, molecular modeling, overview) [Okigami 2006]
Cofactors in Vibrio anguillarum: pyridoxal 5'-phosphate (dependent on, binding structure involving a Schiff base, overview) [Okigami 2006]
Subunits in Vibrio anguillarum: structure-function relationship, molecular modeling, overview [Okigami 2006]
Cloning in Vibrio anguillarum: DNA and amino acid sequence analysis and comparison, intron-exon relationships, phylogenetic analysis, overview [Okigami 2006]
Names used in Vibrio anguillarum: HDC [Okigami 2006]

Protein in Latilactobacillus sakei: hdc (Q32UL2) (fragment) [Satomi 2008]
Substrates and products in Latilactobacillus sakei: L-histidine -> histamine + CO2 [Satomi 2008]
Cofactors in Latilactobacillus sakei: pyruvoyl-residue at the NH2-terminus [Satomi 2008]; pyridoxal 5'-phosphate [Satomi 2008]
Cloning in Latilactobacillus sakei: expressed in Escherichia coli DH5alpha cells [Satomi 2008]
Names used in Latilactobacillus sakei: HDC [Satomi 2008]; pyruvoyl-dependent histidine decarboxylase [Satomi 2008]

Protein in Tetragenococcus halophilus: hdcA (B1B5I3) [Satomi 2008]
Substrates and products in Tetragenococcus halophilus: L-histidine -> histamine + CO2 [Satomi 2008]
Cofactors in Tetragenococcus halophilus: pyruvoyl-residue at the NH2-terminus [Satomi 2008]; pyridoxal 5'-phosphate [Satomi 2008]
Cloning in Tetragenococcus halophilus: expressed in Escherichia coli DH5alpha cells [Satomi 2008]
Names used in Tetragenococcus halophilus: HDC [Satomi 2008]; pyruvoyl-dependent decarboxylase [Satomi 2008]

Protein in Photobacterium damselae subsp. damselae: A0A1X9TYE5 (i.e. Listonella damsela) [Bjornsdottir-Butler 2017]
Natural substrates and products in Photobacterium damselae subsp. damselae: L-histidine -> histamine + CO2 [Bjornsdottir-Butler 2017]
Thermal stability in Photobacterium damselae subsp. damselae: 50-60 °C (heat resistance analysis of the enzyme at 50-100°C, and determination of D-value 1.6-2.9 and z-value 13.3 for the Photobacterium damselae strain, isolated from tuna, at 50-65°C. The enzyme is inactivated at 60°C) [Bjornsdottir-Butler 2017]
Cloning in Photobacterium damselae subsp. damselae: gene hdc, recombinant expression of His-tagged enzyme in Escherichia coli [Bjornsdottir-Butler 2017]
Purification in Photobacterium damselae subsp. damselae: recombinant His-tagged enzyme from Escherichia coli by cobalt affinity chromatography [Bjornsdottir-Butler 2017]
Names used in Photobacterium damselae subsp. damselae: HDC [Bjornsdottir-Butler 2017]

Protein in Morganella morganii AM-15: studied in [Tanase 1985, Snell 1986b, Guirard 1987, Vaaler 1989]
Substrates and products in Morganella morganii AM-15: 1-methyl-DL-histidine -> 1-methylhistamine + CO2 [Tanase 1985]; beta-(Pyridyl-2)-Ala -> ? [Tanase 1985]; L-His -> Histamine + CO2 [Tanase 1985, Snell 1986b, Guirard 1987, Vaaler 1989]; Npi-Methylhistidine -> ? [Tanase 1985]

Protein in Danio rerio: studied in [Huang 2008]
Substrates and products in Danio rerio: L-histidine -> histamine + CO2 [Huang 2008]
Cofactors in Danio rerio: pyridoxal 5'-phosphate [Huang 2008]
Inhibitors (-) in Danio rerio: Urocanic acid [Huang 2008]
Source tissue in Danio rerio: blood vessel [Huang 2008]

Protein in Oenococcus oeni 9204: studied in [Coton 1998]; hdcA (O66000) [Satomi 2008]
Substrates and products in Oenococcus oeni 9204: L-His -> Histamine + CO2 [Coton 1998]; L-histidine -> histamine + CO2 [Satomi 2008]

Protein in Lentilactobacillus hilgardii 464 / Oenococcus oeni 4042 / Pediococcus parvulus P270: isolated from wine, gene hdc [Landete 2006]; studied in [Landete 2008]
Natural substrates and products in Lentilactobacillus hilgardii 464 / Oenococcus oeni 4042 / Pediococcus parvulus P270: L-histidine -> histamine + CO2 (expression of hdc is also mediated by the bacterial growth phase, overview) [Landete 2006]
Substrates and products in Lentilactobacillus hilgardii 464 / Oenococcus oeni 4042 / Pediococcus parvulus P270: L-histidine -> histamine + CO2 [Landete 2006, Landete 2008]

Protein in Lentilactobacillus buchneri: studied in [Rescei 1983, Coton 1998]
Substrates and products in Lentilactobacillus buchneri: L-His -> Histamine + CO2 [Rescei 1983, Coton 1998]
Activators (+) in Lentilactobacillus buchneri: pyruvate (pyruvoyl-group is covalently bound to the alpha-subunit and undergoes Schiff base formation with histamine) [Rescei 1983]

Protein in Erwinia sp.: hdc (Q83VD4) [Takahashi 2003]
Natural substrates and products in Erwinia sp.: L-histidine -> histamine + CO2 [Takahashi 2003]
Names used in Erwinia sp.: HDC [Takahashi 2003]

Protein in Proteus vulgaris: hdc (Q83VD5) [Takahashi 2003]
Natural substrates and products in Proteus vulgaris: L-histidine -> histamine + CO2 [Takahashi 2003]
Names used in Proteus vulgaris: HDC [Takahashi 2003]

Protein in Photobacterium damselae JCM 8968: hdc (Q1JU60) (gene hdc) [Kanki 2007]
Natural substrates and products in Photobacterium damselae JCM 8968: L-histidine -> histamine + CO2 (histamine-producing bacteria, such as Photobacterium damselae, possess histidine decarboxylase, which is responsible for histamine fish poisoning due to to the ingestion of fish containing high levels of histamine produced by the bacteria) [Kanki 2007]
Substrates and products in Photobacterium damselae JCM 8968: L-histidine -> histamine + CO2 [Kanki 2007]

Protein in Photobacterium phosphoreum NBRC 13896: hdc (Q1JU62) (gene hdc) [Kanki 2007]
Natural substrates and products in Photobacterium phosphoreum NBRC 13896: L-histidine -> histamine + CO2 (histamine-producing bacteria, such as Photobacterium phosphoreum, possess histidine decarboxylase, which is responsible for histamine fish poisoning due to to the ingestion of fish containing high levels of histamine produced by the bacteria) [Kanki 2007]
Substrates and products in Photobacterium phosphoreum NBRC 13896: L-histidine -> histamine + CO2 [Kanki 2007]

Protein in Photobacterium phosphoreum YS4-7: hdc (Q1JU61) (gene hdc) [Kanki 2007]
Natural substrates and products in Photobacterium phosphoreum YS4-7: L-histidine -> histamine + CO2 (histamine-producing bacteria, such as Photobacterium phosphoreum, possess histidine decarboxylase, which is responsible for histamine fish poisoning due to to the ingestion of fish containing high levels of histamine produced by the bacteria) [Kanki 2007]
Substrates and products in Photobacterium phosphoreum YS4-7: L-histidine -> histamine + CO2 [Kanki 2007]

Protein in Mus musculus BDF1: BDF1 mice [Furuta 2007]
Natural substrates and products in Mus musculus BDF1: L-histidine -> histamine + CO2 (HDC is the rate-limiting enzyme for histamine synthesis) [Furuta 2007]
Substrates and products in Mus musculus BDF1: L-histidine -> histamine + CO2 [Furuta 2007]

Protein in Staphylococcus epidermidis TYH1: hdcA (B3Y006) [Furutani 2014]
Substrates and products in Staphylococcus epidermidis TYH1: L-histidine -> histamine + CO2 [Furutani 2014]; no substrates: lysine, arginine, tyrosine, tryptophan or ornithine [Furutani 2014]

Protein in Micrococcus sp.: studied in [Prozorovski 1974, Coton 1998]
Substrates and products in Micrococcus sp.: L-His -> Histamine + CO2 [Prozorovski 1974, Coton 1998]

Protein in Erwinia sp. MB31: hdc (Q83VD4) [Takahashi 2003]
Natural substrates and products in Erwinia sp. MB31: L-histidine -> histamine + CO2 [Takahashi 2003]

Protein in Morganella morganii JCM 1672T: hdc (Q83VD9) (strain JCM1672T) [Takahashi 2003]
Natural substrates and products in Morganella morganii JCM 1672T: L-histidine -> histamine + CO2 [Takahashi 2003]

Protein in Photobacterium phosphoreum MB36: hdc (Q83VD3) [Takahashi 2003]
Natural substrates and products in Photobacterium phosphoreum MB36: L-histidine -> histamine + CO2 [Takahashi 2003]

Protein in Proteus vulgaris AU34: hdc (Q83VD5) [Takahashi 2003]
Natural substrates and products in Proteus vulgaris AU34: L-histidine -> histamine + CO2 [Takahashi 2003]

Protein in Raoultella planticola 8433: hdc (Q83UY1) [Takahashi 2003]
Natural substrates and products in Raoultella planticola 8433: L-histidine -> histamine + CO2 [Takahashi 2003]

Protein in Tetragenococcus muriaticus JCM 10006T: JCM 10006T [Konagaya 2002]
Natural substrates and products in Tetragenococcus muriaticus JCM 10006T: L-histidine -> histamine + CO2 [Konagaya 2002]

Protein in Latilactobacillus sakei LTH2076: hdc (Q32UL2) (fragment) [Satomi 2008]
Substrates and products in Latilactobacillus sakei LTH2076: L-histidine -> histamine + CO2 [Satomi 2008]

Protein in Lentilactobacillus hilgardii 6: hdcA (Q5DLT9) (strain 0006) [Satomi 2008]
Substrates and products in Lentilactobacillus hilgardii 6: L-histidine -> histamine + CO2 [Satomi 2008]

Protein in Tetragenococcus halophilus H: hdcA (B1B5I3) [Satomi 2008]
Substrates and products in Tetragenococcus halophilus H: L-histidine -> histamine + CO2 [Satomi 2008]

Protein in Tetragenococcus muriaticus JCM 10006: hdcA (Q75UV3) (strain JCM10006) [Satomi 2008]
Substrates and products in Tetragenococcus muriaticus JCM 10006: L-histidine -> histamine + CO2 [Satomi 2008]

Protein in Staphylococcus capitis IFIJ12: hdcA (A9IZZ1) [de las Rivas 2008]
Substrates and products in Staphylococcus capitis IFIJ12: L-histidine -> histamine + CO2 [de las Rivas 2008]

Protein in Mus musculus BALB/c: Hdc (P23738) [Ayada 2017]
Natural substrates and products in Mus musculus BALB/c: L-histidine -> histamine + CO2 [Ayada 2017]

Protein in Rattus norvegicus Sprague-Dawley: Hdc (P16453) [Hoffman 2016]
Natural substrates and products in Rattus norvegicus Sprague-Dawley: L-histidine -> histamine + CO2 [Hoffman 2016]

Protein in Klebsiella aerogenes DL-1: studied in [Zou 2015]
Natural substrates and products in Klebsiella aerogenes DL-1: L-histidine -> histamine + CO2 [Zou 2015]

Protein in Citrobacter youngae: 33% of the tested strains are positive for histidine decarboxylase [Wauters 2004]

Protein in no activity in Buttiauxella sp. / no activity in Cedecea sp. / no activity in Citrobacter amalonaticus / no activity in Citrobacter farmeri / no activity in Citrobacter koseri / no activity in Citrobacter sedlakii / no activity in Edwardsiella tarda / no activity in Enterobacter cloacae / no activity in Escherichia coli / no activity in Ewingella americana / no activity in Hafnia alvei / no activity in Klebsiella oxytoca / no activity in Klebsiella pneumoniae / no activity in Kluyvera sp. / no activity in Leclercia adecarboxylata / no activity in Leminorella sp. / no activity in Moellerella wisconsensis / no activity in Pantoea sp. / no activity in Proteus mirabilis / no activity in Proteus penneri / no activity in Proteus vulgaris / no activity in Providencia sp. / no activity in Rahnella aquatilis / no activity in Raoultella terrigena / no activity in Salmonella sp. / no activity in Serratia marcescens / no activity in Shigella sp. / no activity in Yersinia enterocolitica / no activity in Yersinia pseudotuberculosis / Raoultella ornithinolytica: studied in [Wauters 2004]

Protein in Lentilactobacillus hilgardii ISE 5211: studied in [Lamberti 2011]

Protein in Streptococcus thermophilus PRI60: E7AXS8 [Tabanelli 2012]

References:
[Prozorovski 1974] Prozorovski, V.; Jornvall, H. Separation and characterisation of subunits of histidine decarboxylase from Micrococcus sp. n (1974), Eur. J. Biochem., 42, 405-409.
[Rescei 1983] Rescei, P.A.; Moore, W.M.; Snell, E.E. Pyruvoyl-dependent histidine decarboxylase from Clostridium perfringens and Lactobacillus buchneri (1983), J. Biol. Chem., 258, 439-444.
[Tanase 1985] Tanase, S.; Guirard, B.M.; Snell, E.E. Purification and properties of a pyridoxal 5'-phosphate-dependent histidine decarboxylase from Morganella morganii AM-15 (1985), J. Biol. Chem., 260, 6738-6746.
[Snell 1986b] Snell, E.E.; Guirard, B.M. Pyridoxal phosphate-dependent histidine decarboxylase from Morganella AM-15 (1986), Methods Enzymol., 122, 139-143.
[Guirard 1987] Guirard, B.M.; Snell, E.E. Purification and properties of pyridoxal-5'-phosphate-dependent histidine decarboxylase from Klebsiella planticola and Enterobacter aerogenes (1987), J. Bacteriol., 169, 3963-3968.
[Vaaler 1989] Vaaler, G.L.; Snell, E.E. Pyridoxal 5'-phosphate dependent histidine decarboxylase: overproduction, purification, biosynthesis of soluble site-directed mutant proteins, and replacement of conserved residues (1989), Biochemistry, 28, 7306-7313.
[Chudomelka 1990] Chudomelka, P.J.; Ramaley, R.F.; Murrin, L.C. Histidine decarboxylase from rat and rabbit brain: partial purification and characterization (1990), Neurochem. Res., 15, 17-24.
[Coton 1998] Coton, E.; Rollan, G.C.; Lonvaud-Funel, A. Histidine carboxylase of Leuconostoc oenos 9204: purification, kinetic properties, cloning and nucleotide sequence of the hdc gene (1998), J. Appl. Microbiol., 84, 143-151.
[Takahashi 2003] Takahashi, H.; Kimura, B.; Yoshikawa, M.; Fujii, T. Cloning and sequencing of the histidine decarboxylase genes of gram-negative, histamine-producing bacteria and their application in detection and identification of these organisms in fish (2003), Appl. Environ. Microbiol., 69, 2568-2579.
[Konagaya 2002] Konagaya, Y.; Kimura, B.; Ishida, M.; Fujii, T. Purification and properties of a histidine decarboxylase from Tetragenococcus muriaticus, a halophilic lactic acid bacterium (2002), J. Appl. Microbiol., 92, 1136-1142.
[Wauters 2004] Wauters, G.; Avesani, V.; Charlier, J.; Janssens, M.; Delmee, M. Histidine decarboxylase in Enterobacteriaceae revisited (2004), J. Clin. Microbiol., 42, 5923-5924.
[Kanki 2007] Kanki, M.; Yoda, T.; Tsukamoto, T.; Baba, E. Histidine decarboxylases and their role in accumulation of histamine in tuna and dried saury (2007), Appl. Environ. Microbiol., 73, 1467-1473.
[Landete 2006] Landete, J.M.; Pardo, I.; Ferrer, S. Histamine, histidine, and growth-phase mediated regulation of the histidine decarboxylase gene in lactic acid bacteria isolated from wine (2006), FEMS Microbiol. Lett., 260, 84-90.
[Furuta 2007] Furuta, K.; Nakayama, K.; Sugimoto, Y.; Ichikawa, A.; Tanaka, S. Activation of histidine decarboxylase through post-translational cleavage by caspase-9 in a mouse mastocytoma P-815 (2007), J. Biol. Chem., 282, 13438-13446.
[Okigami 2006] Okigami, H.; Ueno, H. Bioinformatic study on histidine decarboxylase (2006), J. Biol. Macromol., 6, 11-27.
[Huang 2008] Huang, C.C.; Huang, C.W.; Cheng, Y.S.; Yu, J. Histamine metabolism influences blood vessel branching in zebrafish reg6 mutants (2008), BMC Dev. Biol., 8, 31.
[Satomi 2008] Satomi, M.; Furushita, M.; Oikawa, H.; Yoshikawa-Takahashi, M.; Yano, Y. Analysis of a 30 kbp plasmid encoding histidine decarboxylase gene in Tetragenococcus halophilus isolated from fish sauce (2008), Int. J. Food Microbiol., 126, 202-209.
[de las Rivas 2008] de las Rivas, B.; Rodriguez, H.; Carrascosa, A.V.; Munoz, R. Molecular cloning and functional characterization of a histidine decarboxylase from Staphylococcus capitis (2008), J. Appl. Microbiol., 104, 194-203.
[Landete 2008] Landete, J.M.; Pardo, I.; Ferrer, S. Regulation of hdc expression and HDC activity by enological factors in lactic acid bacteria (2008), J. Appl. Microbiol., 105, 1544-1551.
[Lamberti 2011] Lamberti, C.; Purrotti, M.; Mazzoli, R.; Fattori, P.; Barello, C.; Coisson, J.D.; Giunta, C.; Pessione, E. ADI pathway and histidine decarboxylation are reciprocally regulated in Lactobacillus hilgardii ISE 5211: proteomic evidence (2011), Amino Acids, 41, 517-527.
[Furutani 2014] Furutani, A.; Harada, Y.; Shozen, K.; Yokoi, K.; Saito, M.; Satomi, M. Purification and properties of a histidine decarboxylase from Staphylococcus epidermidis TYH1 isolated from Japanese fish-miso (2014), Fish. Sci., 80, 93-101.
[Tabanelli 2012] Tabanelli, G.; Torriani, S.; Rossi, F.; Rizzotti, L.; Gardini, F. Effect of chemico-physical parameters on the histidine decarboxylase (HdcA) enzymatic activity in Streptococcus thermophilus PRI60 (2012), J. Food Sci., 77, M231-M237.
[Ayada 2017] Ayada, K.; Tsuchiya, M.; Yoneda, H.; Yamaguchi, K.; Kumamoto, H.; Sasaki, K.; Tadano, T.; Watanabe, M.; Endo, Y. Induction of the histamine-forming enzyme histidine decarboxylase in skeletal muscles by prolonged muscular work histological demonstration and mediation by cytokines (2017), Biol. Pharm. Bull., 40, 1326-1330 .
[Bjornsdottir-Butler 2017] Bjornsdottir-Butler, K.; Bencsath, F.A.; McCarthy, S.; Benner, R.A. Heat resistance of histidine decarboxylase from Gram-negative histamine-producing bacteria in seafood (2017), J. Food Prot., 80, 1273-1279 .
[Bessho 2014] Bessho, Y.; Iwakoshi-Ukena, E.; Tachibana, T.; Maejima, S.; Taniuchi, S.; Masuda, K.; Shikano, K.; Kondo, K.; Furumitsu, M.; Ukena, K. Characterization of an avian histidine decarboxylase and localization of histaminergic neurons in the chicken brain (2014), Neurosci. Lett., 578, 106-110 .
[Hoffman 2016] Hoffman, G.E.; Koban, M. Hypothalamic L-histidine decarboxylase is up-regulated during chronic REM sleep deprivation of rats (2016), PLoS ONE, 11, e0152252 .
[Zou 2015] Zou, Y.; Hu, W.; Jiang, A.; Tian, M. Partial purification and characterization of a novel histidine decarboxylase from Enterobacter aerogenes DL-1 (2015), Prep. Biochem. Biotechnol., 45, 605-615 .